Proline cycle (Redox shuttle)
The Metabolism of Proline as Microenvironmental Stress Substrate. James M. Phang, et al. J Nutr. ;138(10):2008S-2015S. PMC2692276, F2

Proline cycle (Redox shuttle). Abbreviations are as shown in . ROS, reactive oxygen species; PPP, Pentose phosphate pathway.

Possible Homo sapiens genes, matched automatically to the figure's text: DECR1, PYCR1, ATP8A2, WDTC1, PRODH
